# nitric oxide reductase subunit C
KEGG ortholog K02305
Symbol: norC

[Reactions catalysed]
* 2 Nitric oxide + 2 Ferrocytochrome c + 2 H+ <=> Nitrous oxide + 2 Ferricytochrome c + H2O (R00294)

[Pathways]
* Nitrogen metabolism (map00910)
* Metabolic pathways (map01100)
* Microbial metabolism in diverse environments (map01120)
* Nitrogen cycle (map01310)

[Modules]
* Denitrification, nitrate => nitrogen (M00529)
* Nitrogen cycle (M01069)

[Genes in model organisms]
* Pseudomonas aeruginosa PAO1: norC

[Cross-references]
* TC: 3.D.4.10

[References]
* Heiss B et al. Formation of the N-N bond from nitric oxide by a membrane-bound cytochrome bc complex of nitrate-respiring (denitrifying) Pseudomonas stutzeri. J Bacteriol 171:3288-97 (1989) PMID:2542222
* Suzuki M et al. Gene structure and expression profile of cytochrome bc nitric oxide reductase from Hydrogenobacter thermophilus TK-6. Biosci Biotechnol Biochem 70:1666-71 (2006) doi:10.1271/bbb.60018
